DNA damage response, highlighting cross-talk between the cell cycle and DNA repair
Exploring the Synergy between PARP and CHK1 Inhibition in Matched BRCA2 Mutant and Corrected Cells. Hannah L Smith, et al. Cancers (Basel). 2020 Apr;12(4):878. PMC7226483, Figure 5

The DNA damage response, highlighting cross-talk between the cell cycle and DNA repair. (a) Base excision repair (BER) is the first line of defence when DNA damage occurs. PARP activation by SSB recruits XRCC1, Pol β, and Lig III to repair the DNA. (b) When PARP is inhibited, SSB accumulate, causing stalled replication forks, and single-ended DSBs, causing fork collapse. BRCA2 facilitates replacing RPA with repair protein RAD51, which subsequently forms a filament to search for the specific homologous sequence on the sister chromatid as a template for repair and re-start. PARPi-induced replication stress activates ATR, which initiates a signalling cascade. ATR activates CHK1 by phosphorylation at serine 345, causing CHK1 to autophosphorylate at serine 296, to achieve full activation. CHK1 inactivates CDC25A/C, thereby preventing the removal of inhibitory phosphorylation on CDK2 and 1, respectively, thus preventing S-phase progression and mitosis. The pathway also promotes HRR as CHK1 activates BRCA2 and RAD51 by phosphorylation, and ATR also phosphorylates RAD51.

Text mining of the figure suggests these Homo sapiens genes: SSB, TIPARP, ATRIP, ATR, CHKB, RPA1, RPA2, RPA3, RAD51, CDK2, CDK3, CDK5, CDK7, CDK9, CDK16, CDK17, CDK18, CDK14, CDKL5, CDK13, CDKL1, CDKL2, CDK20, CDKL3, CDK12, CDK15, CDKL4, CDK11A, CDK1, CDK11B, CDK4, CDK6, CDK8, CDK10, CDK19
